muconate cycloisomerase (syn) (EC 5.5.1.1): catalytic mechanism

Catalyses the syn cycloisomerisation of +-muconolactone to cis-cis-muconate. Involved in the second step of the subpathway that synthesizes 5-oxo-4,5-dihydro-2-furylacetate from catechol.
Reference protein: Q4K9X1
Reaction: cis,cis-muconate (CHEBI:32379) + hydron (CHEBI:15378) => (S)-5-oxo-2,5-dihydro-2-furylacetate (CHEBI:58736)

Catalytic residues:
- Asp198 (Asp200 in PDB 3dgb chain A, CATH 3.20.20.120): metal ligand
- Lys273 (Lys275 in PDB 3dgb chain A, CATH 3.20.20.120): electrostatic stabiliser
- Glu327 (Glu329 in PDB 3dgb chain A, CATH 3.20.20.120): proton acceptor, proton donor
- Glu224 (Glu226 in PDB 3dgb chain A, CATH 3.20.20.120): metal ligand
- Asp249 (Asp251 in PDB 3dgb chain A, CATH 3.20.20.120): metal ligand
- His22 (His24 in PDB 3dgb chain A, CATH 3.30.390.10): steric role
- Lys169 (Lys171 in PDB 3dgb chain A, CATH 3.20.20.120): electrostatic stabiliser, proton donor
- Lys167 (Lys169 in PDB 3dgb chain A, CATH 3.20.20.120): electrostatic stabiliser

Mechanism proposal 1 (rating 3 of 3): Catalyses an addition of the C1 carboxylate oxygen in substrate, muconate, to the C4 double-bonded carbon, and an isomerisation, through an enolate intermediate.
Step 1. The C1 carboxylate initiates a nucleophilic attack on the C4 double bond, initiating double bond rearrangement and forming the enol intermediate.
Step 2. Glu329 deprotonates the enol resulting in the protonation of C5, supplied by Lys171, to produce the cyclic non-planar product. At the end of this step the enzyme is in the correct state to perform the reverse reaction.
Chemical components: intramolecular nucleophilic addition, cyclisation, intermediate terminated, overall product formed, assisted keto-enol tautomerisation, overall reactant used, intermediate formation, proton transfer
References: Evolution of Enzymatic Activities in the Enolase Superfamily: Stereochemically Distinct Mechanisms in Two Families ofcis,cis-Muconate Lactonizing Enzymes†‡ (PMID:19220063); Structural basis for the activity of two muconate cycloisomerase variants toward substituted muconates (PMID:10336378); Mandelate racemase and muconate lactonizing enzyme are mechanistically distinct and structurally homologous (PMID:2215699); The Refined X-ray Structure of Muconate Lactonizing Enzyme fromPseudomonas putidaPRS2000 at 1.85 Å Resolution (PMID:7500361); Evolution of an enzyme active site: The structure of a new crystal form of muconate lactonizing enzyme compared with mandelate racemase and enolase (PMID:9724714); The structure ofPseudomonasP51 Cl-muconate lactonizing enzyme: Co-evolution of structure and dynamics with the dehalogenation function (PMID:12930985); Stereo- and regiospecific cis,cis-muconate cycloisomerization by Rhodococcus rhodochrous N75. (PMID:12855164); Insight into the reaction mechanism of cis,cis-muconate lactonizing enzymes: a DFT QM/MM study. (PMID:21541743)
